Pathway figure: Biosynthetic pathway of CDP-2-glycerol
Paper: Characterization of the CDP-2-Glycerol Biosynthetic Pathway in Streptococcus pneumoniae  . Quan Wang, et al. J Bacteriol. 2010 Oct;192(20):5506-5514. PMC2950487, FIG. 1
Automatic matches of the figure's words to Homo sapiens gene names (unchecked): WDTC1, SLC25A1
